19-O-beta-glucopyranosyl-13-O-(beta-glucopyranosyl(1-2)-beta-glucopyranosyl(1-3))-beta-glucopyranosyl-13-hydroxykaur-16-en-19-oic acid (cpd33017) in ModelSEED biochemistry

formula C44H70O23, charge 0, mass 967.023; SMILES C=C1C[C@@]23CC[C@H]4[C@@](C)(CCC[C@@]4(C)C(=O)O[C@@H]4O[C@H](CO)[C@@H](O)[C@H](O)[C@H]4O)[C@@H]2CC[C@]1(O[C@@H]1O[C@H](CO)[C@@H](O)[C@H](O[C@@H]2O[C@H](CO)[C@@H](O)[C@H](O)[C@H]2O)[C@H]1O[C@@H]1O[C@H](CO)[C@@H](O)[C@H](O)[C@H]1O)C3; InChIKey HELXLJCILKEWJH-NCGAPWICSA-N

Synonyms: 1-O-(13alpha-{[beta-D-glucopyranosyl-(1->2)-[beta-D-glucopyranosyl-(1->3)]-beta-D-glucopyranosyl]oxy}-18-oxo-5beta,8alpha,9beta,10alpha-kaur-16-en-18-yl)-beta-D-glucopyranose; 13-[(2-O-beta-D-glucopyranosyl-3-O-beta-D-glucopyranosyl-beta-D-glucopyranosyl)oxy]-ent-kaur-16-en-19-oic acid beta-D-glucopyranosyl ester; 19-O-beta-glucopyranosyl-13-O-(beta-glucopyranosyl(1-2)-beta-glucopyranosyl(1-3))-beta-glucopyranosylsteviol; Reb A; Reb-A; Stevia; Sweetener 4G-S; rebaudioside A

MetaCyc CPD-14506; ChEBI 145012

Formed in:
- UDP-glucose + 13-[(2-O-.beta.-D-Glucopyranosyl-.alpha.-D-glucopyranosyl)oxy]kaur-16-en-18-oic acid .beta.-D-glucopyranosyl ester <=> UDP + H+ + 19-O-beta-glucopyranosyl-13-O-(beta-glucopyranosyl(1-2)-beta-glucopyranosyl(1-3))-beta-glucopyranosyl-13-hydroxykaur-16-en-19-oic acid (rxn42881)
- UDP-glucose + rebaudioside B <=> UDP + 19-O-beta-glucopyranosyl-13-O-(beta-glucopyranosyl(1-2)-beta-glucopyranosyl(1-3))-beta-glucopyranosyl-13-hydroxykaur-16-en-19-oic acid (rxn44767)
- UDP-glucose + Stevioside <=> UDP + H+ + 19-O-beta-glucopyranosyl-13-O-(beta-glucopyranosyl(1-2)-beta-glucopyranosyl(1-3))-beta-glucopyranosyl-13-hydroxykaur-16-en-19-oic acid (rxn55120)
Consumed in:
- UDP-glucose + 19-O-beta-glucopyranosyl-13-O-(beta-glucopyranosyl(1-2)-beta-glucopyranosyl(1-3))-beta-glucopyranosyl-13-hydroxykaur-16-en-19-oic acid <=> UDP + H+ + rebaudioside D (rxn55122)